Curated chemical-gene interactions, Comparative Toxicogenomics Database
Organism: Homo sapiens

The compound results in decreased activity of protein:
- PDE1A, PDE1C, PDE2A, PDE3A, PDE3B, PDE4C, PDE5A (PMID 20231546)

Compound: PF-04254644 (MeSH C551178)
